# SLC25A13
Type: protein
Organism: Homo sapiens
Identifier: Q9UJS0
Protein name: Electrogenic aspartate/glutamate antiporter SLC25A13, mitochondrial

Curated causal relations that act on it:
- calcium(2+) (small molecule) up-regulates the activity of SLC25A13 by chemical activation.
  Evidence (PMID 12084073; Homo sapiens): Aralar1 and citrin are members of the subfamily of calcium-binding mitochondrial carriers and correspond to two isoforms of the mitochondrial aspartate/glutamate carrier (AGC). These proteins are activated by Ca2+ acting on the external side of the inner mitochondrial membrane.